Mapkbp1: innate immunity interactions
Curated in InnateDB. Organism: Mus musculus.

Map3k7 interacts with Mapkbp1 (physical association). anti tag coimmunoprecipitation, fibroblast, kidney cell line, PMID 19385034
Mapk10 physically interacts with Mapkbp1 (physical interaction). two hybrid, PMID 10471813; affinity chromatography technology, fibroblast, kidney cell line, PMID 10471813; unspecified method, PMID 10471813
Mapkbp1 interacts with Mapk8 (physical association). affinity chromatography technology, fibroblast, kidney cell line, PMID 10471813; unspecified method, PMID 10471813
Mapkbp1 interacts with Mapk9 (physical association). affinity chromatography technology, fibroblast, kidney cell line, PMID 10471813; unspecified method, PMID 10471813
Traf2 interacts with Mapkbp1 (physical association). anti tag coimmunoprecipitation, fibroblast, kidney cell line, PMID 19385034
Traf6 interacts with Mapkbp1 (physical association). anti tag coimmunoprecipitation, fibroblast, kidney cell line, PMID 19385034